Organism: Homo sapiens
EC: 1.1.5.3
Location: Mitochondrion
General function: Involved in calcium ion binding
Domains: DAO (PF01266)

Reactions:
reaction R00848 (experimental data)

Associated metabolites:
Calcium; FAD; Glycerol 3-phosphate; Dihydroxyacetone phosphate; FADH

Pathways:
D-glyceric acidura (SMP00529); Familial lipoprotein lipase deficiency (SMP00530); glycerol degradation via glycerol kinase pathway; Glycerol Kinase Deficiency (SMP00187); Glycerol Phosphate Shuttle (SMP00124); Glycerolipid Metabolism (SMP00039); Glycerophospholipid metabolism (map00564); Oxidative phosphorylation (map00190); Phospholipid Biosynthesis (SMP00025)

Gene Ontology:
Biological process: small molecule metabolic process; gluconeogenesis; cellular lipid metabolic process; glycerol catabolic process; glycerol-3-phosphate metabolic process; NADH metabolic process
Cellular component: mitochondrial inner membrane; glycerol-3-phosphate dehydrogenase complex
Component: macromolecular complex; protein complex; glycerol-3-phosphate dehydrogenase complex
Function: ion binding; cation binding; metal ion binding; binding; catalytic activity; oxidoreductase activity; calcium ion binding; oxidoreductase activity, acting on ch-oh group of donors; oxidoreductase activity, acting on the ch-oh group of donors, quinone or similar compound as acceptor; glycerol-3-phosphate dehydrogenase activity
Molecular function: calcium ion binding; glycerol-3-phosphate dehydrogenase [NAD+] activity; glycerol-3-phosphate dehydrogenase activity; sn-glycerol-3-phosphate:ubiquinone-8 oxidoreductase activity
Process: metabolic process; small molecule metabolic process; alcohol metabolic process; oxidation reduction; polyol metabolic process; alditol metabolic process; glycerol metabolic process; glycerol-3-phosphate metabolic process

References:
PMID 14702039, PMID 15815621, PMID 19608861, PMID 9110174, PMID 7821823, PMID 8549872, PMID 8682323

Protein: Glycerol-3-phosphate dehydrogenase, mitochondrial (gene GPD2, UniProt P43304, HMDBP00197, locus 2q24.1); also called GPD-M, GPDH-M, mtGPD